Reaction: D-Glyceraldehyde 3-phosphate + NAD+ + Arsenate <-> NADH + H+ + 3-Phospho-D-glyceroyl arsenate (SABIO-RK)

Homo sapiens: glyceraldehyde-3-phosphate dehydrogenase (phosphorylating) (EC 1.2.1.12), GAPDH (P04406). Source: Isolation and characterization of glyceraldehyde-3-phosphate dehydrogenase from human erythrocyte membranes (PMID 229773).
  - Arsenate + NAD+ + D-Glyceraldehyde 3-phosphate => NADH + 3-Phospho-D-glyceroyl arsenate + H+; tissue erythrocyte; rate law Michaelis-Menten; pH 8.6, 23 °C; concentration(D-Glyceraldehyde 3-phosphate) 0.002 M, Km(Arsenate) 0.00053 M, concentration(NAD+) 0.002 M, concentration(Arsenate) 0 to 0.01 M
Methanothermus fervidus: glyceraldehyde-3-phosphate dehydrogenase (NAD(P)+) (phosphorylating) (EC 1.2.1.59).
  - NAD+ + Arsenate + D-Glyceraldehyde 3-phosphate => H+ + 3-Phospho-D-glyceroyl arsenate + NADH; rate law Michaelis-Menten; pH 8, 40 °C; Vmax 0.0002083 katal g^-1, concentration(Arsenate) 0 to 0.12 M, concentration(NAD+) 0.001 M, concentration(D-Glyceraldehyde 3-phosphate) 0.002 M, Km(Arsenate) 0.043 M
  - Arsenate + NAD+ + D-Glyceraldehyde 3-phosphate => NADH + 3-Phospho-D-glyceroyl arsenate + H+; rate law Michaelis-Menten; pH 8, 40 °C; concentration(NAD+) 0 to 0.009 M, concentration(Arsenate) 0.12 M, Km(NAD+) 0.00065 M, concentration(D-Glyceraldehyde 3-phosphate) 0.002 M, Vmax 0.0002 katal g^-1
Pisum sativum: glyceraldehyde-3-phosphate dehydrogenase (NADP+) (EC 1.2.1.9), GAPN (P81406). Source: D-glyceraldehyde 3-phosphate dehydrogenases of higher plants (PMID 4387009).
  - NAD+ + D-Glyceraldehyde 3-phosphate + Arsenate => NADH + H+ + 3-Phospho-D-glyceroyl arsenate; tissue seedling; rate law Michaelis-Menten; pH 8.5, 25 °C; concentration(D-Glyceraldehyde 3-phosphate) 2e-05 to 0.005 M, concentration(NAD+) 0.0005 M, Km(D-Glyceraldehyde 3-phosphate) 0.000182 M, concentration(Arsenate) 0.009 M
  - NAD+ + D-Glyceraldehyde 3-phosphate + Arsenate => 3-Phospho-D-glyceroyl arsenate + NADH + H+; tissue shoot; rate law Michaelis-Menten; pH 8.5, 25 °C; Km(D-Glyceraldehyde 3-phosphate) 0.000237 M, concentration(Arsenate) 0.009 M, concentration(D-Glyceraldehyde 3-phosphate) 2e-05 to 0.005 M, concentration(NAD+) 0.0005 M
  - NAD+ + D-Glyceraldehyde 3-phosphate + Arsenate => 3-Phospho-D-glyceroyl arsenate + NADH + H+; tissue seedling; rate law Michaelis-Menten; pH 8.5, 25 °C; Km(NAD+) 0.0005 M, concentration(NAD+) 9e-06 to 0.001 M, concentration(Arsenate) 0.009 M, concentration(D-Glyceraldehyde 3-phosphate) 0.002 M
  - Arsenate + NAD+ + D-Glyceraldehyde 3-phosphate => NADH + 3-Phospho-D-glyceroyl arsenate + H+; tissue shoot; rate law Michaelis-Menten; pH 8.5, 25 °C; concentration(D-Glyceraldehyde 3-phosphate) 0.002 M, concentration(NAD+) 9e-06 to 0.001 M, Km(NAD+) 0.000167 M, concentration(Arsenate) 0.009 M
  - NAD+ + Arsenate + D-Glyceraldehyde 3-phosphate => H+ + 3-Phospho-D-glyceroyl arsenate + NADH; tissue seedling; inhibited by Sedoheptulose 1,7-bisphosphate; rate law Competitive inhibition; pH 8.5, 25 °C; concentration(Arsenate) 0.009 M, concentration(Sedoheptulose 1,7-bisphosphate) 0.0005 M, concentration(D-Glyceraldehyde 3-phosphate) 8e-05 to 0.004 M, Ki(Sedoheptulose 1,7-bisphosphate) 0.00208 M, concentration(NAD+) 0.0005 M
  - NAD+ + Arsenate + D-Glyceraldehyde 3-phosphate => H+ + NADH + 3-Phospho-D-glyceroyl arsenate; tissue shoot; inhibited by Sedoheptulose 1,7-bisphosphate; rate law Competitive inhibition; pH 8.5, 25 °C; concentration(NAD+) 0.0005 M, Ki(Sedoheptulose 1,7-bisphosphate) 0.00131 M, concentration(D-Glyceraldehyde 3-phosphate) 8e-05 to 0.004 M, concentration(Arsenate) 0.009 M, concentration(Sedoheptulose 1,7-bisphosphate) 0.0005 M
Streptococcus mutans: glyceraldehyde-3-phosphate dehydrogenase (phosphorylating) (EC 1.2.1.12).
  - Arsenate + D-Glyceraldehyde 3-phosphate + NAD+ => 3-Phospho-D-glyceroyl arsenate + H+ + NADH; rate law Michaelis-Menten; pH 7.5, 30 °C; concentration(unknown compound) 0.0002 mg/ml, Km(Arsenate) 0.0014 M, concentration(D-Glyceraldehyde 3-phosphate) 0.001 M, concentration(Arsenate) 0.00025 to 0.005 M, concentration(NAD+) 0.001 M, Vmax 0.005083 to 0.007 mol s^-1 g^-1
  - Arsenate + NAD+ + D-Glyceraldehyde 3-phosphate => 3-Phospho-D-glyceroyl arsenate + NADH + H+; rate law Michaelis-Menten; pH 7.5, 30 °C; Vmax 0.005083 to 0.007 mol s^-1 g^-1, Km(Arsenate) 0.0025 M, concentration(NAD+) 0.001 M, concentration(unknown compound) 0.00025 mg/ml, concentration(D-Glyceraldehyde 3-phosphate) 0.001 M, concentration(Arsenate) 0.00025 to 0.005 M
  - Arsenate + D-Glyceraldehyde 3-phosphate + NAD+ => H+ + NADH + 3-Phospho-D-glyceroyl arsenate; rate law Competitive inhibition; pH 7.5, 30 °C; concentration(D-Glyceraldehyde 3-phosphate) 0.001 M, concentration(Arsenate) 0.005 M, concentration(unknown compound) 0.0002 mg/ml, concentration(NAD+) 5e-05 to 0.001 M, Ki(ADP) 0.0036 M
  - Arsenate + D-Glyceraldehyde 3-phosphate + NAD+ => H+ + NADH + 3-Phospho-D-glyceroyl arsenate; rate law Competitive inhibition; pH 7.5, 30 °C; concentration(unknown compound) 0.0002 mg/ml, concentration(D-Glyceraldehyde 3-phosphate) 0.001 M, concentration(NAD+) 5e-05 to 0.001 M, Ki(AMP) 0.004 M, concentration(Arsenate) 0.005 M
  - Arsenate + NAD+ + D-Glyceraldehyde 3-phosphate => 3-Phospho-D-glyceroyl arsenate + NADH + H+; rate law Competitive inhibition; pH 7.5, 30 °C; concentration(unknown compound) 0.0002 mg/ml, concentration(NAD+) 5e-05 to 0.001 M, concentration(D-Glyceraldehyde 3-phosphate) 0.001 M, Ki(3',5'-Cyclic AMP) 0.0033 M, concentration(Arsenate) 0.005 M
  - NAD+ + D-Glyceraldehyde 3-phosphate + Arsenate => NADH + H+ + 3-Phospho-D-glyceroyl arsenate; rate law Competitive inhibition; pH 8.25, 30 °C; Ki(Fructose 1,6-bisphosphate) 0.022 M, concentration(NAD+) 5e-05 to 0.001 M, concentration(unknown compound) 0.0002 mg/ml, concentration(D-Glyceraldehyde 3-phosphate) 0.001 M, concentration(Arsenate) 0.005 M
  - D-Glyceraldehyde 3-phosphate + Arsenate + NAD+ => H+ + 3-Phospho-D-glyceroyl arsenate + NADH; rate law Competitive inhibition; pH 7.5, 30 °C; concentration(Arsenate) 0.00125 M, concentration(unknown compound) 0.0002 mg/ml, concentration(NAD+) 5e-05 to 0.001 M, concentration(D-Glyceraldehyde 3-phosphate) 0.0005 M, Ki(Fructose 1,6-bisphosphate) 0.022 M
  - NAD+ + Arsenate + D-Glyceraldehyde 3-phosphate => H+ + 3-Phospho-D-glyceroyl arsenate + NADH; rate law Uncompetitive inhibition; pH 7.5, 30 °C; concentration(unknown compound) 0.0002 mg/ml, concentration(D-Glyceraldehyde 3-phosphate) 0.0005 M, Ki(Phosphoenolpyruvate) 0.038 M, concentration(NAD+) 5e-05 to 0.001 M, concentration(Arsenate) 0.00125 M
  - NAD+ + Arsenate + D-Glyceraldehyde 3-phosphate => NADH + H+ + 3-Phospho-D-glyceroyl arsenate; rate law Competitive inhibition; pH 8.25, 30 °C; concentration(unknown compound) 0.0002 mg/ml, concentration(NAD+) 5e-05 to 0.001 M, concentration(Arsenate) 0.005 M, concentration(D-Glyceraldehyde 3-phosphate) 0.001 M, Ki(ATP) 0.0021 M
  - NAD+ + D-Glyceraldehyde 3-phosphate + Arsenate => 3-Phospho-D-glyceroyl arsenate + NADH + H+; rate law Competitive inhibition; pH 8.25, 30 °C; concentration(unknown compound) 0.0002 mg/ml, concentration(NAD+) 5e-05 to 0.001 M, concentration(Arsenate) 0.005 M, concentration(D-Glyceraldehyde 3-phosphate) 0.001 M, Ki(ADP) 0.0036 M
  - D-Glyceraldehyde 3-phosphate + NAD+ + Arsenate => 3-Phospho-D-glyceroyl arsenate + H+ + NADH; rate law Competitive inhibition; pH 8.25, 30 °C; concentration(NAD+) 5e-05 to 0.001 M, concentration(unknown compound) 0.0002 mg/ml, Ki(AMP) 0.004 M, concentration(Arsenate) 0.005 M, concentration(D-Glyceraldehyde 3-phosphate) 0.001 M
  - NAD+ + Arsenate + D-Glyceraldehyde 3-phosphate => 3-Phospho-D-glyceroyl arsenate + H+ + NADH; rate law Competitive inhibition; pH 7.5, 30 °C; concentration(Arsenate) 0.00125 M, Ki(ATP) 0.0021 M, concentration(NAD+) 5e-05 to 0.001 M, concentration(unknown compound) 0.0002 mg/ml, concentration(D-Glyceraldehyde 3-phosphate) 0.0005 M
  - D-Glyceraldehyde 3-phosphate + NAD+ + Arsenate => 3-Phospho-D-glyceroyl arsenate + H+ + NADH; rate law Competitive inhibition; pH 7.5, 30 °C; concentration(D-Glyceraldehyde 3-phosphate) 0.0005 M, concentration(NAD+) 5e-05 to 0.001 M, concentration(unknown compound) 0.0002 mg/ml, Ki(ADP) 0.0036 M, concentration(Arsenate) 0.00125 M
  - D-Glyceraldehyde 3-phosphate + NAD+ + Arsenate => 3-Phospho-D-glyceroyl arsenate + H+ + NADH; rate law Competitive inhibition; pH 7.5, 30 °C; concentration(D-Glyceraldehyde 3-phosphate) 0.0005 M, Ki(AMP) 0.004 M, concentration(unknown compound) 0.0002 mg/ml, concentration(Arsenate) 0.00125 M, concentration(NAD+) 5e-05 to 0.001 M
Streptococcus mutans: glyceraldehyde-3-phosphate dehydrogenase (phosphorylating) (EC 1.2.1.12), gapC (Q8DVV3). Source: Separation and properties of NAD+- and NADP+-dependent glyceraldehyde-3-phosphate dehydrogenases from Streptococcus mutans (PMID 33184).
  - NAD+ + D-Glyceraldehyde 3-phosphate + Arsenate => 3-Phospho-D-glyceroyl arsenate + NADH + H+; rate law Michaelis-Menten; pH 7.5, 30 °C; Vmax 0.005083 to 0.007 mol s^-1 g^-1, concentration(Arsenate) 0.005 M, concentration(NAD+) 2e-05 to 0.001 M, Km(NAD+) 8e-05 M, concentration(D-Glyceraldehyde 3-phosphate) 0.001 M, concentration(unknown compound) 0.0002 mg/ml
  - D-Glyceraldehyde 3-phosphate + Arsenate + NAD+ => 3-Phospho-D-glyceroyl arsenate + NADH + H+; rate law Competitive product inhibition; pH 7.5, 30 °C; Ki(NADH) 3.6e-05 M, concentration(D-Glyceraldehyde 3-phosphate) 0.001 M, concentration(NADH) 0 to 0.0005 M, concentration(unknown compound) 0.0002 mg/ml, concentration(Arsenate) 0.005 M, concentration(NAD+) 5e-05 to 0.001 M
  - NAD+ + D-Glyceraldehyde 3-phosphate + Arsenate => NADH + H+ + 3-Phospho-D-glyceroyl arsenate; inhibited by ATP; rate law Competitive inhibition; pH 7.5, 30 °C; concentration(unknown compound) 0.0002 mg/ml, concentration(NAD+) 5e-05 to 0.001 M, Ki(ATP) 0.0021 M, concentration(D-Glyceraldehyde 3-phosphate) 0.001 M, concentration(Arsenate) 0.005 M
  - Arsenate + NAD+ + D-Glyceraldehyde 3-phosphate => 3-Phospho-D-glyceroyl arsenate + H+ + NADH; inhibited by 3',5'-Cyclic AMP; rate law Competitive inhibition; pH 8.25, 30 °C; concentration(NAD+) 5e-05 to 0.001 M, Ki(3',5'-Cyclic AMP) 0.0033 M, concentration(D-Glyceraldehyde 3-phosphate) 0.001 M, concentration(unknown compound) 0.0002 mg/ml, concentration(Arsenate) 0.005 M
  - Arsenate + D-Glyceraldehyde 3-phosphate + NAD+ => NADH + 3-Phospho-D-glyceroyl arsenate + H+; inhibited by 3',5'-Cyclic AMP; rate law Competitive inhibition; pH 7.5, 30 °C; concentration(NAD+) 5e-05 to 0.001 M, concentration(Arsenate) 0.00125 M, concentration(D-Glyceraldehyde 3-phosphate) 0.0005 M, Ki(3',5'-Cyclic AMP) 0.0033 M, concentration(unknown compound) 0.0002 mg/ml
  - D-Glyceraldehyde 3-phosphate + Arsenate + NAD+ => 3-Phospho-D-glyceroyl arsenate + H+ + NADH; inhibited by Fructose 1,6-bisphosphate; rate law Competitive inhibition; pH 7.5, 30 °C; concentration(NAD+) 5e-05 to 0.001 M, concentration(unknown compound) 0.0002 mg/ml, concentration(D-Glyceraldehyde 3-phosphate) 0.001 M, concentration(Arsenate) 0.005 M, Ki(Fructose 1,6-bisphosphate) 0.022 M
Thermotoga maritima: glyceraldehyde-3-phosphate dehydrogenase (phosphorylating) (EC 1.2.1.12), gap (P17721). Source: Extremely thermostable D-glyceraldehyde-3-phosphate dehydrogenase from the eubacterium Thermotoga maritima (PMID 2271518).
  - NAD+ + D-Glyceraldehyde 3-phosphate + Arsenate => H+ + NADH + 3-Phospho-D-glyceroyl arsenate; rate law Michaelis-Menten; pH 8, 40 °C; concentration(Arsenate) 0.01 M, concentration(NAD+) 0.003 M, Km(D-Glyceraldehyde 3-phosphate) 0.00044 M
  - Arsenate + NAD+ + D-Glyceraldehyde 3-phosphate => 3-Phospho-D-glyceroyl arsenate + H+ + NADH; rate law Michaelis-Menten; pH 8, 50 °C; concentration(Arsenate) 0.01 M, Km(D-Glyceraldehyde 3-phosphate) 0.00036 M, concentration(NAD+) 0.003 M
  - Arsenate + NAD+ + D-Glyceraldehyde 3-phosphate => H+ + NADH + 3-Phospho-D-glyceroyl arsenate; rate law Michaelis-Menten; pH 8, 60 °C; concentration(NAD+) 0.003 M, concentration(Arsenate) 0.01 M, Km(D-Glyceraldehyde 3-phosphate) 0.0004 M
  - Arsenate + NAD+ + D-Glyceraldehyde 3-phosphate => H+ + NADH + 3-Phospho-D-glyceroyl arsenate; rate law Michaelis-Menten; pH 8, 60 °C; concentration(Arsenate) 0.01 M, concentration(3-Phospho-D-glyceroyl arsenate) 0.0052 M, Km(NAD+) 7.87e-05 M
  - Arsenate + D-Glyceraldehyde 3-phosphate + NAD+ => NADH + 3-Phospho-D-glyceroyl arsenate + H+; rate law Michaelis-Menten; pH 8, 50 °C; Km(NAD+) 3.7e-05 M, concentration(3-Phospho-D-glyceroyl arsenate) 0.0052 M, concentration(Arsenate) 0.01 M
  - NAD+ + Arsenate + D-Glyceraldehyde 3-phosphate => NADH + 3-Phospho-D-glyceroyl arsenate + H+; rate law Michaelis-Menten; pH 8, 40 °C; Km(NAD+) 1.86e-05 M, concentration(3-Phospho-D-glyceroyl arsenate) 0.0052 M, concentration(Arsenate) 0.01 M
  - NAD+ + D-Glyceraldehyde 3-phosphate + Arsenate => H+ + 3-Phospho-D-glyceroyl arsenate + NADH; rate law Michaelis-Menten; pH 8, 40 °C; concentration(NAD+) 0.003 M, Km(Arsenate) 0.00046 M, concentration(3-Phospho-D-glyceroyl arsenate) 0.0052 M
  - Arsenate + D-Glyceraldehyde 3-phosphate + NAD+ => NADH + H+ + 3-Phospho-D-glyceroyl arsenate; rate law Michaelis-Menten; pH 8, 50 °C; concentration(3-Phospho-D-glyceroyl arsenate) 0.0052 M, Km(Arsenate) 0.00071 M, concentration(NAD+) 0.003 M